Regulated entity: ARHGAP5
Type: protein
Organism: Homo sapiens
Identifier: Q13017
Protein name: Rho GTPase-activating protein 5

Curated causal relations that act on it:
1. PTK6 (Protein-tyrosine kinase 6) up-regulates ARHGAP5 by phosphorylation at Tyr1109 (KGYSDEIyVVPDDSQ).
  Evidence (PMID 18829532; Homo sapiens, breast cancer cell): Breast tumor kinase phosphorylates p190rhogap to regulate rho and ras and promote breast carcinoma growth, migration, and invasion. Brk phosphorylates p190 at the y(1105) residue both in vitro and in vivo, thereby promoting the association of p190 with p120rasgap (p120). As a consequence, brk stimulates p190 and attenuates p120 functions, leading to rhoa inactivation and ras activation, respectively.
2. SRC (Proto-oncogene tyrosine-protein kinase Src) up-regulates the activity of ARHGAP5 by phosphorylation at Tyr1109 (KGYSDEIyVVPDDSQ).
  Evidence (PMID 9819392; in vitro): Phosphotyrosine (p-Tyr)-dependent and -independent mechanisms of p190 RhoGAP-p120 RasGAP interaction: Tyr 1105 of p190, a substrate for c-Src, is the sole p-Tyr mediator of complex formation. Phosphorylation of Y1105, but not the minor site, was modulated in vivo to a greater extent by overexpression of c-Src than by the EGF receptor and was efficiently catalyzed by c-Src in vitro, indicating that Y1105 is a selective and preferential target of c-Src both in vitro and in vivo.
  Evidence (PMID 24858043; Homo sapiens): Knockdown of MCT-1 abolished the Src-p190B activation and suppressed the interaction of active Src and p190B, suggesting that the MCT-1-enhanced interaction facilitated Src activation of p190B. The role of p190B in multinucleation was next assessed by the interference of p190B gene expression (p190B siRNA nos. The Src activity-independent p190B/MCT-1 interaction (Figure 3d) and a direct involvement of MCT-1 in the signaling activation of Src/p190B (Figures 3b and 4a) imply the proximity complex of MCT-1/p190B/Src facilitating Src phosphorylation and activation of p190B.